Ligand: COL4A4
Organism: Homo sapiens
Protein name: Collagen alpha-4(IV) chain

Receptors in cell-cell communication lists:
- CD93 (Complement component C1q receptor): listed by Baccin 2019 (via LIANA), CellTalkDB, Cellinker (via LIANA), EMBRACE (via LIANA), LIANA consensus, LRdb, NicheNet v2, OmniPath ligrecextra, Ramilowski 2015, iTALK; literature supported; PMID 9136074
- CD47 (Leukocyte surface antigen CD47): listed by CellTalkDB, EMBRACE (via LIANA), LIANA consensus, LRdb, NicheNet v2, OmniPath ligrecextra, Ramilowski 2015, iTALK; putative; PMID 32196115
- ITGA2 (Integrin alpha-2): listed by CellTalkDB, ConnectomeDB2025, EMBRACE (via LIANA), LRdb, NicheNet v2, OmniPath ligrecextra, Ramilowski 2015, iTALK; putative; stimulation; PMID 32196115, 10381815, 12123670
- ITGB1 (Integrin beta-1): listed by CellTalkDB, ConnectomeDB2025, EMBRACE (via LIANA), LRdb, NicheNet v2, OmniPath ligrecextra, Ramilowski 2015, iTALK; putative; stimulation; PMID 32196115, 10381815, 12123670
- ITGA1 (Integrin alpha-1): listed by CellTalkDB, EMBRACE (via LIANA), LRdb, NicheNet v2, OmniPath ligrecextra, Ramilowski 2015, iTALK; putative; stimulation; PMID 32196115
- ITGAV (Integrin alpha-V): listed by CellTalkDB, EMBRACE (via LIANA), LRdb, NicheNet v2, OmniPath ligrecextra, Ramilowski 2015, iTALK; putative; stimulation; PMID 32196115
- ITGA10+ITGB1: listed by CellChatDB (via LIANA), CellChatDB v2, CellPhoneDB (via LIANA), ICELLNET (via LIANA), LIANA consensus, OmniPath ligrecextra; COLLAGEN signalling; ecm-receptor; KEGG: hsa04512; PMID 15147720, 21421911, 16988024, 26857815
- ITGA11+ITGB1: listed by CellChatDB (via LIANA), CellChatDB v2, CellPhoneDB (via LIANA), ICELLNET (via LIANA), LIANA consensus, OmniPath ligrecextra; COLLAGEN signalling; ecm-receptor; KEGG: hsa04512; PMID 15147720, 21421911, 16988024, 26857815
- ITGA2+ITGB1: listed by CellChatDB (via LIANA), CellChatDB v2, CellPhoneDB (via LIANA), ICELLNET (via LIANA), LIANA consensus, OmniPath ligrecextra; COLLAGEN signalling; ecm-receptor; KEGG: hsa04512; stimulation; PMID 16988024, 26857815, 15147720, 21421911, 12123670
- ADGRG6 (Adhesion G protein-coupled receptor G6): listed by CellChatDB v2, CellPhoneDB v5, ConnectomeDB2025, ICELLNET v2, OmniPath ligrecextra; ADGRG signalling; cell-cell contact; Adhesion by Collagen/Integrin; adhesion-adhesion; ECM interaction: Adhesion GPCR; inferred from the human pair; PMID 31462748, 28968187, 25118328
- ITGA1+ITGB1: listed by CellChatDB (via LIANA), CellChatDB v2, CellPhoneDB (via LIANA), ICELLNET (via LIANA), LIANA consensus; COLLAGEN signalling; ecm-receptor; KEGG: hsa04512
- ITGB3 (Integrin beta-3): listed by CellTalkDB, LIANA consensus, LRdb, NicheNet v2, OmniPath ligrecextra; stimulation; PMID 32196115
- CD44 (CD44 antigen): listed by CellChatDB (via LIANA), CellChatDB v2, LIANA consensus, OmniPath ligrecextra; COLLAGEN signalling; ecm-receptor; KEGG: hsa04512; stimulation
- DDR1 (Epithelial discoidin domain-containing receptor 1): listed by Cellinker (via LIANA), ConnectomeDB2025, ICELLNET v2, NicheNet v2; ECM interaction: COL; PMID 16626936, 9659900
- GP6 (Platelet glycoprotein VI): listed by CellChatDB (via LIANA), CellChatDB v2, LIANA consensus, OmniPath ligrecextra; COLLAGEN signalling; ecm-receptor; KEGG: hsa04512; stimulation
- ITGA3+ITGB1: listed by CellChatDB (via LIANA), CellChatDB v2, LIANA consensus, OmniPath ligrecextra; COLLAGEN signalling; ecm-receptor; KEGG: hsa04512
- ITGA9+ITGB1: listed by CellChatDB (via LIANA), CellChatDB v2, LIANA consensus, OmniPath ligrecextra; COLLAGEN signalling; ecm-receptor; KEGG: hsa04512
- ITGAV+ITGB8: listed by CellChatDB (via LIANA), CellChatDB v2, LIANA consensus, OmniPath ligrecextra; COLLAGEN signalling; ecm-receptor; KEGG: hsa04512
- SDC1 (Syndecan-1): listed by CellChatDB (via LIANA), CellChatDB v2, LIANA consensus, OmniPath ligrecextra; COLLAGEN signalling; ecm-receptor; KEGG: hsa04512; stimulation
- DDR2 (Discoidin domain-containing receptor 2): listed by Cellinker (via LIANA), ConnectomeDB2025, NicheNet v2; inferred from the human pair; PMID 9659900
- SDC4 (Syndecan-4): listed by CellChatDB (via LIANA), CellChatDB v2, OmniPath ligrecextra; COLLAGEN signalling; ecm-receptor; KEGG: hsa04512; stimulation
- ITGB1+ITGA1: listed by CellPhoneDB v5, ICELLNET v2; Adhesion by Collagen/Integrin; adhesion-adhesion; ECM interaction: COL; PMID 15147720, 26857815, 16988024, 21421911
- ITGB1+ITGA10: listed by CellPhoneDB v5, ICELLNET v2; Adhesion by Collagen/Integrin; adhesion-adhesion; ECM interaction: COL; PMID 15147720, 26857815, 16988024, 21421911
- ITGB1+ITGA11: listed by CellPhoneDB v5, ICELLNET v2; Adhesion by Collagen/Integrin; adhesion-adhesion; ECM interaction: COL; PMID 15147720, 26857815, 16988024, 21421911
- ITGB1+ITGA2: listed by CellPhoneDB v5, ICELLNET v2; Adhesion by Collagen/Integrin; adhesion-adhesion; ECM interaction: COL; PMID 15147720, 26857815, 16988024, 21421911
- ITGA10 (Integrin alpha-10): listed by NicheNet v2
- ITGA11 (Integrin alpha-11): listed by NicheNet v2